Organism: Homo sapiens
Source: HPA subcellular, additional location

Members (3):
- ADCY5, MAP4K5, NME5

Category: Plasma membrane;Primary cilium